Organism: Drosophila pseudoobscura pseudoobscura (Fruit fly)

Member: Elongation factor G, mitochondrial, gene mEFG1, UniProt Q29N77
  Location: Mitochondrion
  Function: Mitochondrial GTPase that catalyzes the GTP-dependent ribosomal translocation step during translation elongation. During this step, the ribosome changes from the pre-translocational (PRE) to the post-translocational (POST) state as the newly formed A-site-bound peptidyl-tRNA and P-site-bound deacylated tRNA move to the P and E sites, respectively. Catalyzes the coordinated movement of the two tRNA molecules, the mRNA and conformational changes in the ribosome. Essential during development as it acts as a retrograde signal from mitochondria to the nucleus to slow down cell proliferation if mitochondrial energy output is low (By similarity).
  Evidence for the pathway: by sequence model

Pathway: polypeptide chain elongation (protein biosynthesis) in Drosophila pseudoobscura pseudoobscura (Fruit fly).
